MNXR130629: phenylalanine ammonia-lyase

Reaction: Unknown + NH4(+) = beta-(2-pyrimidinyl)-alanine
Not balanced or not checked.
Compounds:
- Unknown (MNXM1104963; sabiorkM:7)
- NH4(+) (MNXM729302; chebi:28938), H4N, charge 1, SMILES [H][N+]([H])([H])[H]
- beta-(2-pyrimidinyl)-alanine (MNXM167255; sabiorkM:26725), C7H9N3O2, charge 0, SMILES NC(CC1=NC=CC=N1)C(=O)O
EC numbers: 4.3.1.24 (phenylalanine ammonia-lyase)

The same reaction in each source database:
- SABIO-RK 11596: beta-(2-pyrimidinyl)-alanine = Unknown + NH3
